Reaction: N,N-dihydroxy-L-isoleucine (MNXM3056) + Flavin (MNXM729101) + H2O (WATER) = N-hydroxy-L-isoleucine (MNXM3068) + Reduced flavin (MNXM728242) + O2 (MNXM735438)
Not balanced or not checked.
Compounds:
- N,N-dihydroxy-L-isoleucine (MNXM3056; chebi:61133), C6H12NO4, charge -1, SMILES CC[C@H](C)[C@@H](C(=O)[O-])N(O)O
- Flavin (MNXM729101; seedM:cpd11630), C12H9N4O2*, charge 0, SMILES [*]N1C2=CC(C)=C(C)C=C2N=C2C(=O)NC(=O)N=C21
- H2O (WATER; mnx:WATER), H2O, charge 0, SMILES [H]O[H]
- N-hydroxy-L-isoleucine (MNXM3068; chebi:61131), C6H12NO3, charge -1, SMILES CC[C@H](C)[C@H](NO)C(=O)[O-]
- Reduced flavin (MNXM728242; seedM:cpd21035), C12H11N4O2*, charge 0, SMILES [*]N1C2=CC(C)=C(C)C=C2NC2C(=O)NC(=O)N=C21
- O2 (MNXM735438; chebi:15379), O2, charge 0, SMILES O=O

The same reaction in each source database:
- ModelSEED: O2 + Reduced flavin + 2-(hydroxyamino)-3-methylpentanoate = H2O + H+ + Flavin + N,N-dihydroxy-L-isoleucine

Names: CYP79D3

Source identifiers: ModelSEED rxn41726
MetaNetX MNXR184216
